Reaction: 5-Formyltetrahydrofolate + holo-SHMT <-> Enzyme-ligand complex (SABIO-RK)

Escherichia coli: glycine hydroxymethyltransferase (EC 2.1.2.1), glyA (P0A825). Source: Serine hydroxymethyltransferase from Escherichia coli: purification and properties (PMID 3891721).
  - holo-SHMT + 5-Formyltetrahydrofolate => Enzyme-ligand complex; Kd(5-Formyltetrahydrofolate) 3.3e-05 M